Organism: Homo sapiens
Source: CORUM
Cell line: HEK293T cells, HuT78 cells
Purification: far western blotting; western blot; flag tag
Reference: PMID 35192696

Subunits (2):
- JAK3 (Janus kinase 3): Tyrosine-protein kinase JAK3
- STAT5B (signal transducer and activator of transcription 5B): Signal transducer and activator of transcription 5B

Complex: JAK3-STAT5B complex
Janus kinase (JAK) is a family of cytoplasmic non-receptor tyrosine kinases that includes four members, namely JAK1, JAK2, JAK3, and TYK2. The JAKs transduce cytokine signaling through the JAK-STAT pathway, which regulates the transcription of several genes involved in inflammatory, immune, and cancer conditions (PMID: 35631587). Jak3 is essential for the cytokine receptor common gamma chain-mediated signaling. During activation of Jak3, tyrosine residues are phosphorylated and potentially regulate its kinase activity. Mutations concerning phosphorylation sites of Jak3 play a role in negative regulation of Jak3-mediated STAT5 signaling cascade upon IL-2-stimulation (PMID: 35192696).
Functions: cell surface receptor signaling pathway via JAK-STAT; cytokine-mediated signaling pathway; activation of Janus kinase activity; transcription regulator activator activity; protein tyrosine kinase binding
Drugs: The JAK3 inhibitor delgocitinib shows one conventional hydrogen bond with Leu905 and an electrostatic interaction (attractive charge) with Asp967. A high inhibitory activity against JAK3 was found with with peficitinib and tofacitinib (drugs with drug targets JAK1, JAK2, and JAK3 against Rheumatoid arthritis, Psoriatic arthritis, Ulcerative colitis, Juvenile idiopathic arthritis, Ankylosing spondylitis). Ritlecitinib is an irreversible inhibitor of JAK3, which is currently under evaluation in clinical trials in humans. The inhibitory activity of ritlecitinib was mediated by a covalent interaction with Cys909 residue in JAK3 (PMID: 35631587).
